Reaction: ATP + GGLHRHGSIINKKEEI <-> ADP + GGLHRHGpSIINKKEEI (SABIO-RK)

Saccharomyces cerevisiae: protein kinase C (EC 2.7.11.13), PKC1 (P24583). Source: Protein kinase C in yeast. Characteristics of the Saccharomyces cerevisiae PKC1 gene product (PMID 8207004).
  GGLHRHGSIINKKEEI + ATP => ADP + GGLHRHGpSIINKKEEI; cofactor Mg2+; recombinant; 30 °C; Km(GGLHRHGSIINKKEEI) 1.2e-05 M, concentration(ATP) 5e-05 M, concentration(Mg2+) 0.01 M